Curated chemical-gene interactions, Comparative Toxicogenomics Database
Organism: Rattus norvegicus

The compound results in decreased activity of protein:
- Adra1a (PMID 11306708)

Interactions in context:
- the compound binds to and results in decreased activity of ADRA2A protein (PMID 8397342)

Effects on cell and tissue processes:
- the compound inhibits the reaction [Potassium Chloride results in increased vasoconstriction], in Tail, Arteries (PMID 1678717)

Compound: (2-(2',6'-dimethoxy)phenoxyethylamino)methylbenzo-1,4-dioxane (MeSH C010654)
